TM0766 regulon
Thermotoga petrophila RKU-1, RegPrecise 3

Biological process: Hypothetical ABC transporter
Regulator family: GntR/Others
Regulator locus tag: Tpet_0162
Regulog: TM0766 - Thermotogales
Regulator type: Transcription factor
Regulation mode: repressor
Size: 4 genes in 1 operons
Method: comparative genomics reconstruction; positions are relative to the first gene's start codon

Regulated operons:
- TM0766-TM0765-TM0764-TM0763. Site: GTGTAATAGTATAATATTACAG at -35 (score 7.4). Genes: TM0766 (Tpet_0162): hypothetical regulator TM0766, GntR family; TM0765 (Tpet_0163): hypothetical ABC transporter, ATP-binding protein; TM0764 (Tpet_0164): Hypothetical ABC transporter, permease protein; TM0763 (Tpet_0165): protein of unknown function DUF74.
